Reaction catalysed:
- L-cysteinyl-[prolipoprotein] + a 1,2-diacyl-sn-glycero-3-phospho-(1'-sn-glycerol) = an S-1,2-diacyl-sn-glyceryl-L-cysteinyl-[prolipoprotein] + sn-glycerol 1-phosphate + H(+)
Rhea reactions: L-cysteinyl-[prolipoprotein] + a 1,2-diacyl-sn-glycero-3-phospho-(1'-sn-glycerol) = an S-1,2-diacyl-sn-glyceryl-L-cysteinyl-[prolipoprotein] + sn-glycerol 1-phosphate + H(+) (RHEA:56712)
Pathways recorded on its proteins:
- Protein modification; lipoprotein biosynthesis (diacylglyceryl transfer) (536)

Swiss-Prot proteins (536 in 533 organisms):
- Acaryochloris marina (strain MBIC 11017): lgt (B0BZB1)
- Acidiphilium cryptum (strain JF-5): lgt (A5FVL8)
- Acinetobacter baumannii (strain AB0057): lgt (B7I4U3)
- Acinetobacter baumannii (strain AB307-0294): lgt (B7H0P1)
- Acinetobacter baumannii (strain ACICU): lgt (B2I3A5)
- Acinetobacter baumannii (strain ATCC 17978 / DSM 105126 / CIP 53.77 / LMG 1025 / NCDC KC755 / 5377): lgt (A3M1X1)
- Acinetobacter baumannii (strain AYE): lgt (B0V4R4)
- Acinetobacter baumannii (strain SDF): lgt (B0VL66)
- Acinetobacter baylyi (strain ATCC 33305 / BD413 / ADP1): lgt (Q6FER4)
- Actinobacillus pleuropneumoniae serotype 3 (strain JL03): lgt (B0BTH4)
- Actinobacillus pleuropneumoniae serotype 5b (strain L20): lgt (A3N3I9)
- Actinobacillus pleuropneumoniae serotype 7 (strain AP76): lgt (B3H2W4)
- Aeromonas hydrophila subsp. hydrophila (strain ATCC 7966 / DSM 30187 / BCRC 13018 / CCUG 14551 / JCM 1027 / KCTC 2358 / NCIMB 9240 / NCTC 8049): lgt (A0KG31)
- Aeromonas salmonicida (strain A449): lgt (A4SIW6)
- Agrobacterium fabrum (strain C58 / ATCC 33970) (Agrobacterium tumefaciens (strain C58)): lgt (Q8UDB4)
- Aliarcobacter butzleri (strain RM4018) (Arcobacter butzleri): lgt (A8EUA0)
- Aliivibrio fischeri (strain ATCC 700601 / ES114) (Vibrio fischeri): lgt (Q5E7P2)
- Aliivibrio fischeri (strain MJ11) (Vibrio fischeri): lgt (B5FA52)
- Aliivibrio salmonicida (strain LFI1238) (Vibrio salmonicida (strain LFI1238)): lgt (B6EMX8)
- Anaplasma marginale (strain Florida): lgt (B9KH48)
- Anaplasma marginale (strain St. Maries): lgt (Q5P9I4)
- Aquifex aeolicus (strain VF5): lgt (O66627)
- Aromatoleum aromaticum (strain DSM 19018 / LMG 30748 / EbN1) (Azoarcus sp. (strain EbN1)): lgt (Q5P6E9)
- Azoarcus olearius: lgt (A1K338)
- Azospirillum brasilense: lgt (Q8KSV0)
- Azotobacter vinelandii (strain DJ / ATCC BAA-1303): lgt (C1DK17)
- Bacillus anthracis: lgt (Q81X52)
- Bacillus anthracis (strain A0248): lgt (C3P0C9)
- Bacillus anthracis (strain CDC 684 / NRRL 3495): lgt (C3LED1)
- Bacillus cereus (strain 03BB102): lgt (C1EZE3)
- Bacillus cereus (strain AH187): lgt (B7HWY8)
- Bacillus cereus (strain ATCC 10987 / NRS 248): lgt1 (Q72XV7), lgt2 (Q74NQ3)
- Bacillus cereus (strain ATCC 14579 / DSM 31 / CCUG 7414 / JCM 2152 / NBRC 15305 / NCIMB 9373 / NCTC 2599 / NRRL B-3711): lgt (Q815I7)
- Bacillus cereus (strain B4264): lgt (B7HEG3)
- Bacillus cereus (strain G9842): lgt (B7IPS6)
- Bacillus cereus (strain Q1): lgt (B9J4R6)
- Bacillus cereus (strain ZK / E33L): lgt (Q631J1)
- Bacillus cytotoxicus (strain DSM 22905 / CIP 110041 / 391-98 / NVH 391-98): lgt (A7GUU4)
- Bacillus licheniformis (strain ATCC 14580 / DSM 13 / JCM 2505 / CCUG 7422 / NBRC 12200 / NCIMB 9375 / NCTC 10341 / NRRL NRS-1264 / Gibson 46): lgt (Q65EF1)
- Bacillus mycoides (strain KBAB4) (Bacillus weihenstephanensis): lgt (A9VQ76)
- Bacillus subtilis (strain 168): lgt (O34752)
- Bacillus thuringiensis subsp. konkukian (strain 97-27): lgt (Q6HBC7)
- Bacillus velezensis (strain DSM 23117 / BGSC 10A6 / LMG 26770 / FZB42) (Bacillus amyloliquefaciens subsp. plantarum): lgt (A7Z972)
- Bacteroides fragilis (strain ATCC 25285 / DSM 2151 / CCUG 4856 / JCM 11019 / LMG 10263 / NCTC 9343 / Onslow / VPI 2553 / EN-2): lgt (Q5L7B9)
- Bacteroides fragilis (strain YCH46): lgt (Q64MG9)
- Bacteroides thetaiotaomicron (strain ATCC 29148 / DSM 2079 / JCM 5827 / CCUG 10774 / NCTC 10582 / VPI-5482 / E50): lgt (Q8A337)
- Bartonella bacilliformis (strain ATCC 35685 / KC583 / Herrer 020/F12,63): lgt (A1UTG9)
- Bartonella henselae (strain ATCC 49882 / DSM 28221 / CCUG 30454 / Houston 1) (Rochalimaea henselae): lgt (Q6G2L7)
- Bartonella quintana (strain Toulouse) (Rochalimaea quintana): lgt (Q6G0F4)
- Bartonella tribocorum (strain DSM 28219 / CCUG 45778 / CIP 105476 / IBS 506): lgt (A9IRA0)
- Baumannia cicadellinicola subsp. Homalodisca coagulata: lgt (Q1LSU1)
- Bdellovibrio bacteriovorus (strain ATCC 15356 / DSM 50701 / NCIMB 9529 / HD100): lgt (P60967)
- Beijerinckia indica subsp. indica (strain ATCC 9039 / DSM 1715 / NCIMB 8712): lgt (B2IFJ6)
- Bifidobacterium adolescentis (strain ATCC 15703 / DSM 20083 / NCTC 11814 / E194a): lgt (A1A1J0)
- Bifidobacterium longum (strain DJO10A): lgt (B3DS08)
- Bifidobacterium longum (strain NCC 2705): lgt (Q8G692)
- Bifidobacterium longum subsp. infantis (strain ATCC 15697 / DSM 20088 / JCM 1222 / NCTC 11817 / S12): lgt (B7GRM7)
- Blochmanniella floridana: lgt (Q7VRF2)
- Bordetella avium (strain 197N): lgt (Q2KVC1)
- Bordetella bronchiseptica (strain ATCC BAA-588 / NCTC 13252 / RB50) (Alcaligenes bronchisepticus): lgt (Q7WFQ4)
- Bordetella parapertussis (strain 12822 / ATCC BAA-587 / NCTC 13253): lgt (Q7W496)
- Bordetella pertussis (strain Tohama I / ATCC BAA-589 / NCTC 13251): lgt (Q7VUN5)
- Borrelia garinii subsp. bavariensis (strain ATCC BAA-2496 / DSM 23469 / PBi) (Borreliella bavariensis): lgt (Q661Q7)
- Borreliella afzelii (strain PKo) (Borrelia afzelii): lgt (Q0SNF2)
- Borreliella burgdorferi (strain ATCC 35210 / DSM 4680 / CIP 102532 / B31) (Borrelia burgdorferi): lgt (O51337)
- Borreliella burgdorferi (strain ZS7) (Borrelia burgdorferi): lgt (B7J1T5)
- Bradyrhizobium diazoefficiens (strain JCM 10833 / BCRC 13528 / IAM 13628 / NBRC 14792 / USDA 110): lgt (Q89DJ5)
- Brucella abortus (strain 2308): lgt (Q2YLY3)
- Brucella abortus (strain S19): lgt (B2S6Y9)
- Brucella abortus biovar 1 (strain 9-941): lgt (Q57BY9)
- Brucella anthropi (strain ATCC 49188 / DSM 6882 / CCUG 24695 / JCM 21032 / LMG 3331 / NBRC 15819 / NCTC 12168 / Alc 37) (Ochrobactrum anthropi): lgt (A6WZF1)
- Brucella canis (strain ATCC 23365 / NCTC 10854 / RM-666): lgt (A9M6J4)
- Brucella melitensis biotype 1 (strain ATCC 23456 / CCUG 17765 / NCTC 10094 / 16M): lgt (Q8YIF6)
- Brucella melitensis biotype 2 (strain ATCC 23457): lgt (C0REG3)
- Brucella ovis (strain ATCC 25840 / 63/290 / NCTC 10512): lgt (A5VRQ8)
- Brucella suis (strain ATCC 23445 / NCTC 10510): lgt (B0CHW7)
- Brucella suis biovar 1 (strain 1330): lgt (Q8FZF5)
- Buchnera aphidicola subsp. Acyrthosiphon pisum (strain 5A): lgt (B8D9L7)
- Buchnera aphidicola subsp. Acyrthosiphon pisum (strain APS) (Acyrthosiphon pisum symbiotic bacterium): lgt (P57514)
- Buchnera aphidicola subsp. Acyrthosiphon pisum (strain Tuc7): lgt (B8D7W9)
- Buchnera aphidicola subsp. Baizongia pistaciae (strain Bp): lgt (Q89AC7)
- Buchnera aphidicola subsp. Schizaphis graminum (strain Sg): lgt (P60968)
- Burkholderia ambifaria (strain ATCC BAA-244 / DSM 16087 / CCUG 44356 / LMG 19182 / AMMD) (Burkholderia cepacia (strain AMMD)): lgt (Q0BCQ8)
- Burkholderia ambifaria (strain MC40-6): lgt (B1YUV9)
- Burkholderia cenocepacia (strain ATCC BAA-245 / DSM 16553 / LMG 16656 / NCTC 13227 / J2315 / CF5610) (Burkholderia cepacia (strain J2315)): lgt (B4E8G3)
- Burkholderia cenocepacia (strain HI2424): lgt (A0K9N3)
- Burkholderia lata (strain ATCC 17760 / DSM 23089 / LMG 22485 / NCIMB 9086 / R18194 / 383): lgt (Q39DT1)
- Burkholderia mallei (strain ATCC 23344): lgt (Q62LG5)
- Burkholderia mallei (strain NCTC 10229): lgt (A2SAC9)
- Burkholderia mallei (strain NCTC 10247): lgt (A3MLQ2)
- Burkholderia mallei (strain SAVP1): lgt (A1V5Y8)
- Burkholderia multivorans (strain ATCC 17616 / 249): lgt (A9AHH5)
- Burkholderia orbicola (strain AU 1054): lgt (Q1BUF3)
- Burkholderia orbicola (strain MC0-3): lgt (B1JWU6)
- Burkholderia pseudomallei (strain 1106a): lgt (A3NSI9)
- Burkholderia pseudomallei (strain 1710b): lgt (Q3JV10)
- Burkholderia pseudomallei (strain 668): lgt (A3N6V2)
- Burkholderia pseudomallei (strain K96243): lgt (Q63WB7)
- Burkholderia thailandensis (strain ATCC 700388 / DSM 13276 / CCUG 48851 / CIP 106301 / E264): lgt (Q2T0B4)
- Caldanaerobacter subterraneus subsp. tengcongensis (strain DSM 15242 / JCM 11007 / NBRC 100824 / MB4) (Thermoanaerobacter tengcongensis): lgt (Q8R980)
- Campylobacter concisus (strain 13826): lgt (A7ZER3)
- Campylobacter curvus (strain 525.92): lgt (A7GZR7)
- Campylobacter hominis (strain ATCC BAA-381 / DSM 21671 / CCUG 45161 / LMG 19568 / NCTC 13146 / CH001A): lgt (A7I1M8)
- Campylobacter jejuni (strain RM1221): lgt (Q5HW60)
- Campylobacter jejuni subsp. doylei (strain ATCC BAA-1458 / RM4099 / 269.97): lgt (A7H4X1)
- Campylobacter jejuni subsp. jejuni serotype O:2 (strain ATCC 700819 / NCTC 11168): lgt (Q9PI98)
- Campylobacter jejuni subsp. jejuni serotype O:23/36 (strain 81-176): lgt (A1VYC7)
- Campylobacter jejuni subsp. jejuni serotype O:6 (strain 81116 / NCTC 11828): lgt (A8FKJ4)
- Campylobacter lari (strain RM2100 / D67 / ATCC BAA-1060): lgt (B9KF57)
- Caulobacter sp. (strain K31): lgt (B0T8A6)
- Caulobacter vibrioides (strain ATCC 19089 / CIP 103742 / CB 15) (Caulobacter crescentus): lgt (Q9AAV1)
- Caulobacter vibrioides (strain NA1000 / CB15N) (Caulobacter crescentus): lgt (B8GZV6)
- Cereibacter sphaeroides (Rhodobacter sphaeroides): lgt (O33551)
- Cereibacter sphaeroides (strain ATCC 17023 / DSM 158 / JCM 6121 / CCUG 31486 / LMG 2827 / NBRC 12203 / NCIMB 8253 / ATH 2.4.1.) (Rhodobacter sphaeroides): lgt (Q3J661)
- Cereibacter sphaeroides (strain ATCC 17025 / ATH 2.4.3) (Rhodobacter sphaeroides): lgt (A4WP56)
- Cereibacter sphaeroides (strain ATCC 17029 / ATH 2.4.9) (Rhodobacter sphaeroides): lgt (A3PG85)
- Cereibacter sphaeroides (strain KD131 / KCTC 12085) (Rhodobacter sphaeroides): lgt (B9KS10)
- Chlamydia caviae (strain ATCC VR-813 / DSM 19441 / 03DC25 / GPIC) (Chlamydophila caviae): lgt (Q823E7)
- Chlamydia muridarum (strain MoPn / Nigg): lgt (Q9PKE2)
- Chlamydia pneumoniae (Chlamydophila pneumoniae): lgt (Q9K266)
- Chlamydia trachomatis serovar D (strain ATCC VR-885 / DSM 19411 / UW-3/Cx): lgt (O84254)
- Chlorobaculum tepidum (strain ATCC 49652 / DSM 12025 / NBRC 103806 / TLS) (Chlorobium tepidum): lgt (Q8KDG0)
- Chloroflexus aggregans (strain MD-66 / DSM 9485): lgt (B8G5Z3)
- Chloroherpeton thalassium (strain ATCC 35110 / GB-78): lgt (B3QZ04)
- Chromobacterium violaceum (strain ATCC 12472 / DSM 30191 / JCM 1249 / CCUG 213 / NBRC 12614 / NCIMB 9131 / NCTC 9757 / MK): lgt (Q7NYJ8)
- Chromohalobacter israelensis (strain ATCC BAA-138 / DSM 3043 / CIP 106854 / NCIMB 13768 / 1H11) (Chromohalobacter salexigens): lgt (Q1QUD8)
- Citrobacter koseri (strain ATCC BAA-895 / CDC 4225-83 / SGSC4696): lgt (A8AP43)
- Clostridioides difficile (strain 630) (Peptoclostridium difficile): lgt (Q182Z4)
- Clostridium acetobutylicum (strain ATCC 824 / DSM 792 / JCM 1419 / IAM 19013 / LMG 5710 / NBRC 13948 / NRRL B-527 / VKM B-1787 / 2291 / W): lgt (Q97M68)
- Clostridium botulinum (strain 657 / Type Ba4): lgt (C3KU54)
- Clostridium botulinum (strain ATCC 19397 / Type A): lgt (A7FYF9)
- Clostridium botulinum (strain Hall / ATCC 3502 / NCTC 13319 / Type A): lgt (A5I6T8)
- Clostridium botulinum (strain Kyoto / Type A2): lgt (C1FL83)
- Clostridium botulinum (strain Langeland / NCTC 10281 / Type F): lgt (A7GIE9)
- Clostridium botulinum (strain Loch Maree / Type A3): lgt (B1L108)
- Clostridium botulinum (strain Okra / Type B1): lgt (B1INB4)
- Clostridium kluyveri (strain ATCC 8527 / DSM 555 / NBRC 12016 / NCIMB 10680 / K1): lgt (A5N0R3)
- Clostridium kluyveri (strain NBRC 12016): lgt (B9E4L8)
- Clostridium novyi (strain NT): lgt (A0Q200)
- Clostridium perfringens (strain 13 / Type A): lgt1 (Q8XPC4), lgt2 (Q8XHH1)
- Clostridium tetani (strain Massachusetts / E88): lgt (Q899D2)
- Corynebacterium aurimucosum (strain ATCC 700975 / DSM 44827 / CIP 107346 / CN-1) (Corynebacterium nigricans): lgt (C3PHA2)
- Corynebacterium diphtheriae (strain ATCC 700971 / NCTC 13129 / Biotype gravis): lgt (P60969)
- Corynebacterium efficiens (strain DSM 44549 / YS-314 / AJ 12310 / JCM 11189 / NBRC 100395): lgt (Q8FP03)
- Corynebacterium glutamicum (strain ATCC 13032 / DSM 20300 / JCM 1318 / BCRC 11384 / CCUG 27702 / LMG 3730 / NBRC 12168 / NCIMB 10025 / NRRL B-2784 / 534): lgt (Q8NNU2)
- Corynebacterium glutamicum (strain R): lgt (A4QFF5)
- Coxiella burnetii (strain CbuG_Q212) (Coxiella burnetii (strain Q212)): lgt (B6IYW0)
- Coxiella burnetii (strain CbuK_Q154) (Coxiella burnetii (strain Q154)): lgt (B6J4N9)
- Coxiella burnetii (strain Dugway 5J108-111): lgt (A9KF59)
- Coxiella burnetii (strain RSA 331 / Henzerling II): lgt (A9N982)
- Coxiella burnetii (strain RSA 493 / Nine Mile phase I): lgt (Q83BG0)
- Cronobacter sakazakii (strain ATCC BAA-894) (Enterobacter sakazakii): lgt (A7MR30)
- Cupriavidus metallidurans (strain ATCC 43123 / DSM 2839 / NBRC 102507 / CH34) (Ralstonia metallidurans): lgt (Q1LJK1)
- Cupriavidus necator (strain ATCC 17699 / DSM 428 / KCTC 22496 / NCIMB 10442 / H16 / Stanier 337) (Ralstonia eutropha): lgt (Q0K7G0)
- Cupriavidus pinatubonensis (strain JMP 134 / LMG 1197) (Cupriavidus necator (strain JMP 134)): lgt (Q475B0)
- Cupriavidus taiwanensis (strain DSM 17343 / BCRC 17206 / CCUG 44338 / CIP 107171 / LMG 19424 / R1) (Ralstonia taiwanensis (strain LMG 19424)): lgt (B3R646)
- Cutibacterium acnes (strain DSM 16379 / KPA171202) (Propionibacterium acnes): lgt (Q6A8N5)
- Dechloromonas aromatica (strain RCB): lgt (Q47JC1)
- Dehalococcoides mccartyi (strain ATCC BAA-2100 / JCM 16839 / KCTC 5957 / BAV1): lgt (A5FQU1)
- Dehalococcoides mccartyi (strain ATCC BAA-2266 / KCTC 15142 / 195) (Dehalococcoides ethenogenes (strain 195)): lgt (Q3Z7W0)
- Dehalococcoides mccartyi (strain CBDB1): lgt (Q3ZXW0)
- Deinococcus radiodurans (strain ATCC 13939 / DSM 20539 / JCM 16871 / CCUG 27074 / LMG 4051 / NBRC 15346 / NCIMB 9279 / VKM B-1422 / R1): lgt (Q9RW62)
- Desulfotalea psychrophila (strain LSv54 / DSM 12343): lgt (Q6APZ3)
- Ectopseudomonas mendocina (strain ymp) (Pseudomonas mendocina): lgt (A4Y045)
- Ehrlichia canis (strain Jake): lgt (Q3YQU4)
- Ehrlichia ruminantium (strain Gardel): lgt (Q5FGK0)
- Ehrlichia ruminantium (strain Welgevonden): lgt (P69833)
- Enterobacter sp. (strain 638): lgt (A4WE04)
- Enterococcus faecalis (strain ATCC 700802 / V583): lgt (Q834C0)
- Erwinia tasmaniensis (strain DSM 17950 / CFBP 7177 / CIP 109463 / NCPPB 4357 / Et1/99): lgt (B2VFU8)
- Erythrobacter litoralis (strain HTCC2594): lgt (Q2N786)
- Escherichia coli (strain 55989 / EAEC): lgt (B7LF05)
- Escherichia coli (strain ATCC 8739 / DSM 1576 / NBRC 3972 / NCIMB 8545 / WDCM 00012 / Crooks): lgt (B1IU16)
- Escherichia coli (strain K12 / DH10B): lgt (B1XDN4)
- Escherichia coli (strain K12 / MC4100 / BW2952): lgt (C4ZZY0)
- Escherichia coli (strain K12): lgt (P60955)
- Escherichia coli (strain SE11): lgt (B6I6M3)
- Escherichia coli (strain SMS-3-5 / SECEC): lgt (B1LR25)
- Escherichia coli (strain UTI89 / UPEC): lgt (Q1R7I5)
- Escherichia coli O127:H6 (strain E2348/69 / EPEC): lgt (B7UHP5)
- Escherichia coli O139:H28 (strain E24377A / ETEC): lgt (A7ZQT4)
- Escherichia coli O157:H7: lgt (P60956)
- Escherichia coli O157:H7 (strain EC4115 / EHEC): lgt (B5Z4E5)
- Escherichia coli O17:K52:H18 (strain UMN026 / ExPEC): lgt (B7N760)
- Escherichia coli O1:K1 / APEC: lgt (A1AF40)
- Escherichia coli O45:K1 (strain S88 / ExPEC): lgt (B7MLH4)
- Escherichia coli O6:H1 (strain CFT073 / ATCC 700928 / UPEC): lgt (P60957)
- Escherichia coli O6:K15:H31 (strain 536 / UPEC): lgt (Q0TE04)
- Escherichia coli O7:K1 (strain IAI39 / ExPEC): lgt (B7NVX3)
- Escherichia coli O8 (strain IAI1): lgt (B7LY84)
- Escherichia coli O81 (strain ED1a): lgt (B7MZC7)
- Escherichia coli O9:H4 (strain HS): lgt (A8A3W1)
- Escherichia fergusonii (strain ATCC 35469 / DSM 13698 / CCUG 18766 / IAM 14443 / JCM 21226 / LMG 7866 / NBRC 102419 / NCTC 12128 / CDC 0568-73): lgt (B7LNI3)
- Fervidobacterium nodosum (strain ATCC 35602 / DSM 5306 / Rt17-B1): lgt (A7HLH6)
- Finegoldia magna (strain ATCC 29328 / DSM 20472 / WAL 2508) (Peptostreptococcus magnus): lgt (B0S1S0)
- Francisella philomiragia subsp. philomiragia (strain ATCC 25017 / CCUG 19701 / FSC 153 / O#319-036): lgt (B0TYI2)
- Francisella tularensis subsp. holarctica (strain FTNF002-00 / FTA): lgt (A7NB79)
- Francisella tularensis subsp. holarctica (strain LVS): lgt (Q2A485)
- Francisella tularensis subsp. holarctica (strain OSU18): lgt (Q0BML9)
- Francisella tularensis subsp. mediasiatica (strain FSC147): lgt (B2SG34)
- Francisella tularensis subsp. novicida (strain ATCC 15482 / CCUG 33449 / U112): lgt (A0Q7B3)
- Francisella tularensis subsp. tularensis (strain FSC 198): lgt (Q14H08)
- Francisella tularensis subsp. tularensis (strain SCHU S4 / Schu 4): lgt (Q5NFK6)
- Francisella tularensis subsp. tularensis (strain WY96-3418): lgt (A4IXE9)
- Frankia alni (strain DSM 45986 / CECT 9034 / ACN14a): lgt (Q0RFY2)
- Frankia casuarinae (strain DSM 45818 / CECT 9043 / HFP020203 / CcI3): lgt (Q2J8M1)
- Fusobacterium nucleatum subsp. nucleatum (strain ATCC 25586 / DSM 15643 / BCRC 10681 / CIP 101130 / JCM 8532 / KCTC 2640 / LMG 13131 / VPI 4355): lgt (Q8R6A3)
- Geobacillus kaustophilus (strain HTA426): lgt (Q5KVC0)
- Geobacillus thermodenitrificans (strain NG80-2): lgt (A4ISS2)
- Geobacter sulfurreducens (strain ATCC 51573 / DSM 12127 / PCA): lgt (P60970)
- Gillisella ampelina (strain ATCC BAA-846 / DSM 112012 / S4) (Agrobacterium vitis): lgt (B9JZ26)
- Glaesserella parasuis serovar 5 (strain SH0165) (Haemophilus parasuis): lgt (B8F8N6)
- Gloeobacter violaceus (strain ATCC 29082 / PCC 7421): lgt (Q7ND43)
- Gluconacetobacter diazotrophicus (strain ATCC 49037 / DSM 5601 / CCUG 37298 / CIP 103539 / LMG 7603 / PAl5): lgt (A9HBY2)
- Gluconobacter oxydans (strain 621H) (Gluconobacter suboxydans): lgt (Q5FRU4)
- Haemophilus ducreyi (strain 35000HP / ATCC 700724): lgt (Q7VPB5)
- Haemophilus influenzae (strain 86-028NP): lgt (Q4QM05)
- Haemophilus influenzae (strain ATCC 51907 / DSM 11121 / KW20 / Rd): lgt (P44930)
- Haemophilus influenzae (strain PittEE): lgt (A5UDH1)
- Halalkalibacterium halodurans (strain ATCC BAA-125 / DSM 18197 / FERM 7344 / JCM 9153 / C-125) (Bacillus halodurans): lgt (Q9K6Y5)
- Halorhodospira halophila (strain DSM 244 / SL1) (Ectothiorhodospira halophila (strain DSM 244 / SL1)): lgt (A1WYP1)
- Helicobacter acinonychis (strain Sheeba): lgt (Q17X31)
- Helicobacter hepaticus (strain ATCC 51449 / 3B1): lgt (Q7VIU4)
- Helicobacter pylori (strain ATCC 700392 / 26695) (Campylobacter pylori): lgt (O25609)
- Helicobacter pylori (strain DSM 105292 / G27): lgt (B5Z7V8)
- Helicobacter pylori (strain HPAG1): lgt (Q1CSR6)
- Helicobacter pylori (strain J99 / ATCC 700824) (Campylobacter pylori J99): lgt (Q9ZKP6)
- Helicobacter pylori (strain P12): lgt (B6JMH5)
- Helicobacter pylori (strain Shi470): lgt (B2UUA1)
- Hydrogenovibrio crunogenus (strain DSM 25203 / XCL-2) (Thiomicrospira crunogena): lgt (Q31I56)
- Idiomarina loihiensis (strain ATCC BAA-735 / DSM 15497 / L2-TR): lgt (Q5R065)
- Janthinobacterium sp. (strain Marseille) (Minibacterium massiliensis): lgt (A6SVP3)
- Klebsiella pneumoniae subsp. pneumoniae (strain ATCC 700721 / MGH 78578): lgt (A6TDG4)
- Klebsiella variicola (strain 342) (Klebsiella pneumoniae): lgt (B5XUQ1)
- Lactiplantibacillus plantarum (strain ATCC BAA-793 / NCIMB 8826 / WCFS1) (Lactobacillus plantarum): lgt (Q88YK2)
- Lactobacillus acidophilus (strain ATCC 700396 / NCK56 / N2 / NCFM): lgt (Q5FL71)
- Lactobacillus delbrueckii subsp. bulgaricus (strain ATCC 11842 / DSM 20081 / BCRC 10696 / JCM 1002 / NBRC 13953 / NCIMB 11778 / NCTC 12712 / WDCM 00102 / Lb 14): lgt (Q93FD1)
- Lactobacillus delbrueckii subsp. bulgaricus (strain ATCC BAA-365 / Lb-18): lgt (Q04BI8)
- Lactobacillus gasseri (strain ATCC 33323 / DSM 20243 / BCRC 14619 / CIP 102991 / JCM 1131 / KCTC 3163 / NCIMB 11718 / NCTC 13722 / AM63): lgt (Q042D3)
- Lactobacillus johnsonii (strain CNCM I-12250 / La1 / NCC 533): lgt (P60971)
- Lactococcus lactis subsp. cremoris (strain MG1363): lgt (A2RIT7)
- Lactococcus lactis subsp. lactis (strain IL1403) (Streptococcus lactis): lgt (Q9CHU9)
- Laribacter hongkongensis (strain HLHK9): lgt (C1DAB4)
- Latilactobacillus sakei subsp. sakei (strain 23K) (Lactobacillus sakei subsp. sakei): lgt (Q38YB0)
- Legionella pneumophila (strain Corby): lgt (A5II42)
- Legionella pneumophila (strain Lens): lgt (Q5WSU4)
- Legionella pneumophila (strain Paris): lgt (Q5X118)
- Legionella pneumophila subsp. pneumophila (strain Philadelphia 1 / ATCC 33152 / DSM 7513): lgt (Q5ZRL2)
- Leifsonia xyli subsp. xyli (strain CTCB07): lgt (Q6AF65)
- Leptospira interrogans serogroup Icterohaemorrhagiae serovar Lai (strain 56601): lgt (Q8F1X4)
- Leptospira interrogans serogroup Icterohaemorrhagiae serovar copenhageni (strain Fiocruz L1-130): lgt (Q72TF8)
- Leptothrix cholodnii (strain ATCC 51168 / LMG 8142 / SP-6) (Leptothrix discophora (strain SP-6)): lgt (B1Y818)
- Ligilactobacillus salivarius (strain UCC118) (Lactobacillus salivarius): lgt (Q1WSX7)
- Limosilactobacillus reuteri (strain DSM 20016) (Lactobacillus reuteri): lgt (A5VIG5)
- Limosilactobacillus reuteri subsp. reuteri (strain JCM 1112) (Lactobacillus reuteri): lgt (B2G5Z3)

This is EC 2.5.1.145, phosphatidylglycerol--prolipoprotein diacylglyceryl transferase.
Class: Transferases (EC 2.-.-.-) > Transferring alkyl or aryl groups, other than methyl groups (EC 2.5.-.-) > Transferring alkyl or aryl groups, other than methyl groups (EC 2.5.1.-)
Comments:
- This bacterial enzyme, which is associated with the membrane, catalyzes the transfer of an sn-1,2-diacylglyceryl group from phosphatidylglycerol to the sulfhydryl group of the prospective N-terminal cysteine of a prolipoprotein, the first step in the formation of mature triacylated lipoproteins. (part 1 of 2)
